Kinetic measurements of one enzymatic reaction
Arabidopsis thaliana: With NADH or NADPH as one donor, and incorporation of one atom of oxygen (EC 1.14.13), CYP735A1 (Q9FF18). Source: Arabidopsis CYP735A1 and CYP735A2 encode cytokinin hydroxylases that catalyze the biosynthesis of trans-Zeatin (PMID 15280363).
  - forward direction; recombinant; pH 7.5, 20 °C; kcat 0.155 ± 0.003333 s^-1, concentration(Isopentenyladenine riboside triphosphate) 5e-07 to 2e-05 M, Vmax 9.767e-09 ± 1.667e-10 mol s^-1 g^-1, concentration(NADPH) 0.003 M, kcat/Km(Isopentenyladenine riboside triphosphate) 2500 M^-1 s^-1, Km(Isopentenyladenine riboside triphosphate) 8.32e-06 ± 2.6e-07 M
Arabidopsis thaliana: With NADH or NADPH as one donor, and incorporation of one atom of oxygen (EC 1.14.13), CYP735A2 (Q9ZW95). Source: Arabidopsis CYP735A1 and CYP735A2 encode cytokinin hydroxylases that catalyze the biosynthesis of trans-Zeatin (PMID 15280363).
  - forward direction; recombinant; pH 7.5, 20 °C; concentration(NADPH) 0.003 M, concentration(Isopentenyladenine riboside triphosphate) 5e-07 to 2e-05 M, Km(Isopentenyladenine riboside triphosphate) 4.9e-06 ± 9e-07 M, Vmax 8.5e-10 ± 1.667e-10 mol s^-1 g^-1

Reaction: H+ + NADPH + O2 + Isopentenyladenine riboside triphosphate <-> H2O + NADP+ + 9-Ribosyl-trans-zeatin 5'-triphosphate (SABIO-RK)